# Ebastine H1-Antihistamine Immune Response Action Pathway (SMP0175100, PW176787)

Organism: Homo sapiens
Category: Metabolite Pathway / Drug Action

## Description
Ebastine is an H1-antihistamine. H1-antihistamines interfere with the agonist action of histamine at the H1 receptor and are administered to attenuate inflammatory process in order to treat conditions such as allergic rhinitis, allergic conjunctivitis, and urticaria. H1-antihistamines act on H1 receptors in T-cells to inhibit the immune response, in blood vessels to constrict dilated blood vessels, and in smooth muscles of lungs and intestines to relax those muscles. H1-antihistamines interfere with the agonist action of histamine at the H1 receptor and are administered to attenuate inflammatory process in order to treat conditions such as allergic rhinitis, allergic conjunctivitis, and urticaria. Reducing the activity of the NF-κB immune response transcription factor through the phospholipase C and the phosphatidylinositol (PIP2) signalling pathways also decreases antigen presentation and the expression of pro-inflammatory cytokines, cell adhesion molecules, and chemotactic factors. Furthermore, lowering calcium ion concentration leads to increased mast cell stability which reduces further histamine release. First-generation antihistamines readily cross the blood-brain barrier and cause sedation and other adverse central nervous system (CNS) effects (e.g. nervousness and insomnia). Second-generation antihistamines are more selective for H1-receptors of the peripheral nervous system (PNS) and do not cross the blood-brain barrier. Consequently, these newer drugs elicit fewer adverse drug reactions.

## Proteins
Nuclear factor NF-kappa-B p105 subunit (NFKB1, P19838); Inositol 1,4,5-trisphosphate receptor type 1 (ITPR1, Q14643); Protein kinase C alpha type (PRKCA, P17252); Voltage-dependent P/Q-type calcium channel subunit alpha-1A (CACNA1A, O00555); Voltage-dependent L-type calcium channel subunit beta-1 (CACNB1, Q02641); Voltage-dependent calcium channel subunit alpha-2/delta-2 (CACNA2D2, Q9NY47); Histamine H1 receptor (HRH1, P35367); Phospholipase

## Genes in the diagram
PRKCB, GNAQ, PLCB1

## Compounds and other labels in the diagram
Antigen; Calcium; diacylglycerol; Ebastine; Histamine; Inhibition; Inositol 1,4,5-trisphosphate; Phosphatidylinositol 4,5-bisphosphate; Protein

## References
PMID 22035879, PMID 7913608, PMID 2174351, PMID 31869110, PMID 29126136, PMID 11118617, PMID 10760467, PMID 9628581, PMID 7945203, PMID 7852357, PMID 7500840, PMID 11176968, PMID 10049321, PMID 8898206, PMID 1385409, PMID 1309651, PMID 7916667, PMID 9880589, PMID 10766861